Bidirectional regulation diagram of the autophagy pathway of S
Molecular strategies of Salmonella Typhimurium: from host cell invasion and metabolic hijacking to immune evasion. Meihong Fu, et al. Front Cell Infect Microbiol. 2026 Mar 27;16(NA). PMC13066144, F5

Bidirectional regulation diagram of the autophagy pathway of S. Typhimurium. Blue background: It reflects the host’s defense mechanism, that is, initiating autophagy to eliminate the invading S. Typhimurium, which is a manifestation of the host’s active resistance to bacteria. Green background: It shows the countermeasures taken by S. Typhimurium to avoid being eliminated by autophagy, reflecting its survival adaptability. Pink background: It reveals that S. Typhimurium does not simply oppose autophagy, but selectively uses the autophagy pathway to create conditions for its own survival

Candidate Homo sapiens genes, from OCR of the figure and alias matching: NLRP3, ULK1, FLT4, NCOA4
